A human disease entry

Genes
* MPO (myeloperoxidase)

Pathways
* Neutrophil extracellular trap formation (hsa04613)

Name of this disease: Myeloperoxidase deficiency
KEGG disease H02025
Category: Primary immunodeficiency

Myeloperoxidase deficiency is the most common inherited disorder of neutrophils. Heterogeneous mutations in the gene encoding myeloperoxidase have been described.

Parent group
* Other phagocyte defects
* Disorders of innate immunity
* Primary immunodeficiency disease

Classification
* Human diseases in ICD-11 classification > 04 Diseases of the immune system > Primary immunodeficiencies > 4A00  Primary immunodeficiencies due to disorders of innate immunity
* Human diseases in ICD-11 classification > 05 Endocrine, nutritional or metabolic diseases > Metabolic disorders > Inborn errors of metabolism > 5C58  Inborn errors of porphyrin or heme metabolism

Cross-references
* ICD-11: 4A00.0Y 5C58
* MeSH: C562864
* OMIM: 254600

References
* Lim MS and Elenitoba-Johnson KS. The molecular pathology of primary immunodeficiencies. J Mol Diagn 6:59-83 (2004) doi:10.1016/S1525-1578(10)60493-X
* Nauseef WM et al. Hereditary myeloperoxidase deficiency due to a missense mutation of arginine 569 to tryptophan. J Biol Chem 269:1212-6 (1994) PMID:7904599
* Romano M et al. Biochemical and molecular characterization of hereditary myeloperoxidase deficiency. Blood 90:4126-34 (1997) PMID:9354683
* DeLeo FR et al. A novel form of hereditary myeloperoxidase deficiency linked to endoplasmic reticulum/proteasome degradation. J Clin Invest 101:2900-9 (1998) PMID:9637725
